MNXR174747: monosaccharide-transporting ATPase

Reaction: H(+) [side 1] + ADP [side 1] + beta-colitopyranose [side 1] + phosphate [side 1] = ATP [side 1] + beta-colitopyranose [side 2] + H2O [side 1]
Mass and charge balanced. Transport between compartments.
EC numbers: 3.6.3.17 (Transferred entry: 7.5.2.8)

The same reaction in each source database:
- ModelSEED rxn18425 (monosaccharide-transporting ATPase; 3.6.3.17-RXN.ce.metaexp.CPD-9388_CPD-9388; ATP phosphohydrolase (monosaccharide-importing)): H2O [inside] + ATP [inside] + Colitose [outside] = ADP [inside] + Phosphate [inside] + H+ [inside] + Colitose [inside]
